Transport, Outer Membrane Porin in Escherichia coli O127:H6 str. E2348/69 (part 2 of 2)
Subsystem of iE2348C_1286, a genome-scale metabolic model of Escherichia coli O127:H6 str. E2348/69. It holds 271 reactions and 6 genes.

- Methanesulfonate [extracellular space] <=> Methanesulfonate [periplasm]. Methanesulfonate transport via diffusion (extracellular to periplasm), encoded by E2348C_RS01240 or E2348C_RS04900 or E2348C_RS08210 or E2348C_RS12650. MetaNetX MNXR101742.
- Spermidine [extracellular space] <=> Spermidine [periplasm]. Spermidine transport via diffusion (extracellular to periplasm), encoded by E2348C_RS01240 or E2348C_RS04900 or E2348C_RS08210 or E2348C_RS12650. Rhea 35040, 35039; MetaNetX MNXR104495.
- Taurine [extracellular space] <=> Taurine [periplasm]. Taurine transport via diffusion (extracellular to periplasm), encoded by E2348C_RS01240 or E2348C_RS04900 or E2348C_RS08210 or E2348C_RS12650. MetaNetX MNXR104733.
- Sodium [extracellular space] <=> Sodium [periplasm]. Sodium transport via diffusion (extracellular to periplasm), encoded by E2348C_RS01240 or E2348C_RS04900 or E2348C_RS08210 or E2348C_RS12650. Rhea 34963, 34966; MetaNetX MNXR101804.
- D-Glucarate [extracellular space] <=> D-Glucarate [periplasm]. D-glucarate transport via diffusion (extracellular to periplasm), encoded by E2348C_RS01240 or E2348C_RS04900 or E2348C_RS08210 or E2348C_RS12650. Rhea 28477, 28476; MetaNetX MNXR100222.
- Thiocyanate [extracellular space] <=> Thiocyanate [periplasm]. Thiocyanate transport via diffusion (extracellular to periplasm), encoded by E2348C_RS01240 or E2348C_RS04900 or E2348C_RS08210 or E2348C_RS12650. MetaNetX MNXR104749.
- D-Galactose [extracellular space] <=> D-Galactose [periplasm]. D-galactose transport via diffusion (extracellular to periplasm), encoded by E2348C_RS01240 or E2348C_RS04900 or E2348C_RS08210 or E2348C_RS12650. Rhea 34918, 34917; MetaNetX MNXR100025.
- Calcium [extracellular space] <=> Calcium [periplasm]. Calcium (Ca+2) transport via diffusion (extracellular to periplasm) (EC 3.6.3.8), encoded by E2348C_RS01240 or E2348C_RS04900 or E2348C_RS08210 or E2348C_RS12650. Rhea 29671, 29674; MetaNetX MNXR96436.
- D-Glucosamine 6-phosphate [extracellular space] <=> D-Glucosamine 6-phosphate [periplasm]. D-glucosamine 6-phosphate transport via diffusion (extracellular to periplasm), encoded by E2348C_RS01240 or E2348C_RS04900 or E2348C_RS08210 or E2348C_RS12650. MetaNetX MNXR100031.
- D-Glucosamine [extracellular space] <=> D-Glucosamine [periplasm]. D-glucosamine transport via diffusion (extracellular to periplasm), encoded by E2348C_RS01240 or E2348C_RS04900 or E2348C_RS08210 or E2348C_RS12650. MetaNetX MNXR100035.
- Cys Gly [extracellular space] <=> Cys Gly [periplasm]. L-Cysteinylglycine transport via diffusion (extracellular to periplasm), encoded by E2348C_RS01240 or E2348C_RS04900 or E2348C_RS08210 or E2348C_RS12650. MetaNetX MNXR96658.
- D-Glucuronate 1-phosphate [extracellular space] <=> D-Glucuronate 1-phosphate [periplasm]. D-glucuronate 1-phosphate transport via diffusion (extracellular to periplasm), encoded by E2348C_RS01240 or E2348C_RS04900 or E2348C_RS08210 or E2348C_RS12650. MetaNetX MNXR100231.
- Choline [extracellular space] <=> Choline [periplasm]. Choline transport via diffusion (extracellular to periplasm), encoded by E2348C_RS01240 or E2348C_RS04900 or E2348C_RS08210 or E2348C_RS12650. Rhea 32753, 32754; MetaNetX MNXR96693.
- Nitrous oxide [extracellular space] <=> Nitrous oxide [periplasm]. Nitrious oxide transport via diffusion (extracellular to periplasm), encoded by E2348C_RS01240 or E2348C_RS04900 or E2348C_RS08210 or E2348C_RS12650. MetaNetX MNXR101797.
- D-Glucuronate [extracellular space] <=> D-Glucuronate [periplasm]. D-glucuronat transport via diffusion (extracellular to periplasm), encoded by E2348C_RS01240 or E2348C_RS04900 or E2348C_RS08210 or E2348C_RS12650. MetaNetX MNXR100235.
- D-Mannose [extracellular space] <=> D-Mannose [periplasm]. D-mannose transport via diffusion (extracellular to periplasm), encoded by E2348C_RS01240 or E2348C_RS04900 or E2348C_RS08210 or E2348C_RS12650. MetaNetX MNXR101402.
- Ammonium [extracellular space] <=> Ammonium [periplasm]. Ammonia transport via diffusion (extracellular to periplasm), encoded by E2348C_RS01240 or E2348C_RS04900 or E2348C_RS08210 or E2348C_RS12650. Rhea 28749, 28748; MetaNetX MNXR101950.
- D-Glucose [extracellular space] <=> D-Glucose [periplasm]. Glucose transport via diffusion (extracellular to periplasm), encoded by E2348C_RS01240 or E2348C_RS04900 or E2348C_RS08210 or E2348C_RS12650. MetaNetX MNXR100188.
- Succinate [extracellular space] <=> Succinate [periplasm]. Succinate transport via diffusion (extracellular to periplasm), encoded by E2348C_RS01240 or E2348C_RS04900 or E2348C_RS08210 or E2348C_RS12650. MetaNetX MNXR104619.
- N,N'-diacetylchitobiose [extracellular space] <=> N,N'-diacetylchitobiose [periplasm]. Chitobiose transport via diffusion (extracellular to periplasm), encoded by E2348C_RS12650 or E2348C_RS04900 or E2348C_RS08210 or E2348C_RS01240. MetaNetX MNXR138171.
- Pyruvate [extracellular space] <=> Pyruvate [periplasm]. Pyruvate transport via diffusion (extracellular to periplasm), encoded by E2348C_RS01240 or E2348C_RS04900 or E2348C_RS08210 or E2348C_RS12650. MetaNetX MNXR103384.
- Nickel [extracellular space] <=> Nickel [periplasm]. Nickel transport via diffusion (extracellular to periplasm), encoded by E2348C_RS01240 or E2348C_RS04900 or E2348C_RS08210 or E2348C_RS12650. Rhea 29833, 29831; MetaNetX MNXR101958.
- Thymidine [extracellular space] <=> Thymidine [periplasm]. Thymidine transport via diffusion (extracellular to periplasm), encoded by E2348C_RS01240 or E2348C_RS04900 or E2348C_RS08210 or E2348C_RS12650. MetaNetX MNXR104821.
- D-Glyceraldehyde [extracellular space] <=> D-Glyceraldehyde [periplasm]. Glyceraldehyde transport via diffusion (extracellular to periplasm), encoded by E2348C_RS01240 or E2348C_RS04900 or E2348C_RS08210 or E2348C_RS12650. MetaNetX MNXR100311.
- CO2 [extracellular space] <=> CO2 [periplasm]. CO2 transport via diffusion (extracellular to periplasm), encoded by E2348C_RS01240 or E2348C_RS04900 or E2348C_RS08210 or E2348C_RS12650. MetaNetX MNXR96810.
- Nitric oxide [extracellular space] <=> Nitric oxide [periplasm]. Nitric oxide transport via diffusion (extracellular to periplasm), encoded by E2348C_RS01240 or E2348C_RS04900 or E2348C_RS08210 or E2348C_RS12650. MetaNetX MNXR101998.
- Glycine betaine [extracellular space] <=> Glycine betaine [periplasm]. Glycine betaine transport via diffusion (extracellular to periplasm), encoded by E2348C_RS01240 or E2348C_RS04900 or E2348C_RS08210 or E2348C_RS12650. Rhea 28945, 28944; MetaNetX MNXR100317.
- Trimethylamine N-oxide [extracellular space] <=> Trimethylamine N-oxide [periplasm]. Trimethylamine N-oxide transport via diffusion (extracellular to periplasm), encoded by E2348C_RS01240 or E2348C_RS04900 or E2348C_RS08210 or E2348C_RS12650. MetaNetX MNXR104882.
- Co2+ [extracellular space] <=> Co2+ [periplasm]. Cobalt (Co+2) transport via diffusion (extracellular to periplasm), encoded by E2348C_RS01240 or E2348C_RS04900 or E2348C_RS08210 or E2348C_RS12650. Rhea 28579, 28580; MetaNetX MNXR96821.
- Thiamin [extracellular space] <=> Thiamin [periplasm]. Thiamine transport via diffusion (extracellular to periplasm), encoded by E2348C_RS01240 or E2348C_RS04900 or E2348C_RS08210 or E2348C_RS12650. MetaNetX MNXR131128.
- Citrate [extracellular space] <=> Citrate [periplasm]. Citrate transport via diffusion (extracellular to periplasm), encoded by E2348C_RS01240 or E2348C_RS04900 or E2348C_RS08210 or E2348C_RS12650. Rhea 33184, 33186; MetaNetX MNXR96756.
- L-Glutamine [extracellular space] <=> L-Glutamine [periplasm]. L-glutamine transport via diffusion (extracellular to periplasm), encoded by E2348C_RS01240 or E2348C_RS04900 or E2348C_RS08210 or E2348C_RS12650. MetaNetX MNXR100259.
- NMN [extracellular space] <=> NMN [periplasm]. NMN transport via diffusion (extracellular to periplasm), encoded by E2348C_RS01240 or E2348C_RS04900 or E2348C_RS08210 or E2348C_RS12650. Rhea 28485, 28483; MetaNetX MNXR101972.
- L-Threonine O-3-phosphate [extracellular space] <=> L-Threonine O-3-phosphate [periplasm]. Phospho-L-threonine transport via diffusion (extracellular to periplasm), encoded by E2348C_RS01240 or E2348C_RS04900 or E2348C_RS08210 or E2348C_RS12650. MetaNetX MNXR104845.
- Glycerol 2-phosphate [extracellular space] <=> Glycerol 2-phosphate [periplasm]. Glycerol-2-phosphate transport via diffusion (extracellular to periplasm), encoded by E2348C_RS12650 or E2348C_RS01240 or E2348C_RS04900 or E2348C_RS08210. MetaNetX MNXR100319.
- Trimethylamine [extracellular space] <=> Trimethylamine [periplasm]. Trimethylamine transport via diffusion (extracellular to periplasm), encoded by E2348C_RS01240 or E2348C_RS04900 or E2348C_RS08210 or E2348C_RS12650. MetaNetX MNXR104884.
- Glycerol 3-phosphate [extracellular space] <=> Glycerol 3-phosphate [periplasm]. Glycerol-3-phosphate transport via diffusion (extracellular to periplasm), encoded by E2348C_RS01240 or E2348C_RS04900 or E2348C_RS08210 or E2348C_RS12650. Rhea 34969, 34967; MetaNetX MNXR100308.
- Nitrite [extracellular space] <=> Nitrite [periplasm]. Nitrite transport via diffusion (extracellular to periplasm), encoded by E2348C_RS01240 or E2348C_RS04900 or E2348C_RS08210 or E2348C_RS12650. Rhea 28983, 28986; MetaNetX MNXR101912.
- Quinate [extracellular space] <=> Quinate [periplasm]. Quinate transport via diffusion (extracellular to periplasm), encoded by E2348C_RS12650 or E2348C_RS08210 or E2348C_RS01240 or E2348C_RS04900. Rhea 35197, 35195; MetaNetX MNXR103397.
- L-Threonine [extracellular space] <=> L-Threonine [periplasm]. L-threonine transport via diffusion (extracellular to periplasm), encoded by E2348C_RS01240 or E2348C_RS04900 or E2348C_RS08210 or E2348C_RS12650. Rhea 35022, 35020; MetaNetX MNXR104852.
- Thymine [extracellular space] <=> Thymine [periplasm]. Thymine transport via diffusion (extracellular to periplasm), encoded by E2348C_RS04900 or E2348C_RS08210 or E2348C_RS12650 or E2348C_RS01240. MetaNetX MNXR104853.
- Nitrate [extracellular space] <=> Nitrate [periplasm]. Nitrate transport via diffusion (extracellular to periplasm), encoded by E2348C_RS08210 or E2348C_RS01240 or E2348C_RS04900 or E2348C_RS12650. Rhea 34924, 34926; MetaNetX MNXR101992.
- (R)-Glycerate [extracellular space] <=> (R)-Glycerate [periplasm]. D-glycerate transport via diffusion (extracellular to periplasm), encoded by E2348C_RS01240 or E2348C_RS04900 or E2348C_RS08210 or E2348C_RS12650. MetaNetX MNXR100323.
- Trehalose [extracellular space] <=> Trehalose [periplasm]. Trehalose transport via diffusion (extracellular to periplasm), encoded by E2348C_RS01240 or E2348C_RS04900 or E2348C_RS08210 or E2348C_RS12650. Rhea 17631, 17632; MetaNetX MNXR104933.
- Chloride [extracellular space] <=> Chloride [periplasm]. Chloride (Cl-1) transport via diffusion (extracellular to periplasm), encoded by E2348C_RS01240 or E2348C_RS04900 or E2348C_RS08210 or E2348C_RS12650. Rhea 29823, 29824; MetaNetX MNXR96797.
- Alpha-D-Ribose 5-phosphate [extracellular space] <=> Alpha-D-Ribose 5-phosphate [periplasm]. Ribose 5-phosphate transport via diffusion (extracellular to periplasm), encoded by E2348C_RS01240 or E2348C_RS04900 or E2348C_RS08210 or E2348C_RS12650. MetaNetX MNXR103411.
- L-Glutamate [extracellular space] <=> L-Glutamate [periplasm]. L-glutamate transport via diffusion (extracellular to periplasm), encoded by E2348C_RS01240 or E2348C_RS04900 or E2348C_RS08210 or E2348C_RS12650. MetaNetX MNXR100301.
- CMP [extracellular space] <=> CMP [periplasm]. CMP transport via diffusion (extracellular to periplasm), encoded by E2348C_RS01240 or E2348C_RS04900 or E2348C_RS08210 or E2348C_RS12650. MetaNetX MNXR96806.
- Chloramphenicol [extracellular space] <=> Chloramphenicol [periplasm]. Chloramphenicol transport via diffusion (extracellular to periplasm), encoded by E2348C_RS08210 or E2348C_RS12650 or E2348C_RS04900 or E2348C_RS01240. Rhea 35288, 35290; MetaNetX MNXR96808.
- Glycolate [extracellular space] <=> Glycolate [periplasm]. Glycolate transport via diffusion (extracellular to periplasm), encoded by E2348C_RS01240 or E2348C_RS04900 or E2348C_RS08210 or E2348C_RS12650. Rhea 29448, 29450; MetaNetX MNXR100333.
- Glycerol [extracellular space] <=> Glycerol [periplasm]. Glycerol transport via diffusion (extracellular to periplasm), encoded by E2348C_RS01240 or E2348C_RS04900 or E2348C_RS08210 or E2348C_RS12650. Rhea 29676, 29678; MetaNetX MNXR100343.
- L-Tryptophan [extracellular space] <=> L-Tryptophan [periplasm]. L-tryptophan transport via diffusion (extracellular to periplasm), encoded by E2348C_RS01240 or E2348C_RS04900 or E2348C_RS08210 or E2348C_RS12650. MetaNetX MNXR104949.
- Thiosulfate [extracellular space] <=> Thiosulfate [periplasm]. Thiosulfate transport via diffusion (extracellular to periplasm), encoded by E2348C_RS01240 or E2348C_RS04900 or E2348C_RS08210 or E2348C_RS12650. Rhea 32808, 32810; MetaNetX MNXR104966.
- (R)-Propane-1,2-diol [extracellular space] <=> (R)-Propane-1,2-diol [periplasm]. (R)-Propane-1,2-diol transport via diffusion (extracellular to periplasm), encoded by E2348C_RS01240 or E2348C_RS04900 or E2348C_RS08210 or E2348C_RS12650. MetaNetX MNXR94683.
- Tetracycline [extracellular space] <=> Tetracycline [periplasm]. Tetracycline transport via diffusion (extracellular to periplasm), encoded by E2348C_RS08210 or E2348C_RS12650 or E2348C_RS04900 or E2348C_RS01240. Rhea 35242, 35240; MetaNetX MNXR104976.
- O2 [extracellular space] <=> O2 [periplasm]. Oxygen transport via diffusion (extracellular to periplasm), encoded by E2348C_RS01240 or E2348C_RS04900 or E2348C_RS08210 or E2348C_RS12650. MetaNetX MNXR102090.
- Cu+ [extracellular space] <=> Cu+ [periplasm]. Copper (Cu+1) transport via diffusion (extracellular to periplasm), encoded by E2348C_RS01240 or E2348C_RS04900 or E2348C_RS08210 or E2348C_RS12650. MetaNetX MNXR96954.
- (S)-Propane-1,2-diol [extracellular space] <=> (S)-Propane-1,2-diol [periplasm]. (S)-Propane-1,2-diol transport via diffusion (extracellular to periplasm), encoded by E2348C_RS01240 or E2348C_RS04900 or E2348C_RS08210 or E2348C_RS12650. MetaNetX MNXR94684.
- D-Ribose [extracellular space] <=> D-Ribose [periplasm]. Ribose transport via diffusion (extracellular to periplasm), encoded by E2348C_RS01240 or E2348C_RS04900 or E2348C_RS08210 or E2348C_RS12650. MetaNetX MNXR104036.
- D-Carnitine [extracellular space] <=> D-Carnitine [periplasm]. D-carnitine transport via diffusion (extracellular to periplasm), encoded by E2348C_RS08210 or E2348C_RS12650 or E2348C_RS04900 or E2348C_RS01240. Rhea 35067, 35068; MetaNetX MNXR96904.
- Glycine [extracellular space] <=> Glycine [periplasm]. Glycine transport via diffusion (extracellular to periplasm), encoded by E2348C_RS01240 or E2348C_RS04900 or E2348C_RS08210 or E2348C_RS12650. MetaNetX MNXR100371.
- Hydrogen cyanide [extracellular space] <=> Hydrogen cyanide [periplasm]. Cyanide transport via diffusion (extracellular to periplasm), encoded by E2348C_RS01240 or E2348C_RS04900 or E2348C_RS08210 or E2348C_RS12650. MetaNetX MNXR96957.
- Cyanate [extracellular space] <=> Cyanate [periplasm]. Cyanate transport via diffusion (extracellular to periplasm), encoded by E2348C_RS01240 or E2348C_RS04900 or E2348C_RS08210 or E2348C_RS12650. MetaNetX MNXR96963.
- Guanosine [extracellular space] <=> Guanosine [periplasm]. Guanosine transport via diffusion (extracellular to periplasm), encoded by E2348C_RS01240 or E2348C_RS04900 or E2348C_RS08210 or E2348C_RS12650. MetaNetX MNXR100433.
- Tungstate [extracellular space] <=> Tungstate [periplasm]. Tungstate transport via diffusion (extracellular to periplasm), encoded by E2348C_RS12650 or E2348C_RS08210 or E2348C_RS01240 or E2348C_RS04900. Rhea 32842, 32841; MetaNetX MNXR104979.
- 2',3'-Cyclic AMP [extracellular space] <=> 2',3'-Cyclic AMP [periplasm]. 23cAMP transport via diffusion (extracellular to periplasm), encoded by E2348C_RS01240 or E2348C_RS04900 or E2348C_RS08210 or E2348C_RS12650. MetaNetX MNXR94718.
- Melibiose [extracellular space] <=> Melibiose [periplasm]. Melibiose transport via diffusion (extracellular to periplasm), encoded by E2348C_RS01240 or E2348C_RS04900 or E2348C_RS08210 or E2348C_RS12650. MetaNetX MNXR138589.
- 2',3'-Cyclic CMP [extracellular space] <=> 2',3'-Cyclic CMP [periplasm]. 23cCMP transport via diffusion (extracellular to periplasm), encoded by E2348C_RS01240 or E2348C_RS04900 or E2348C_RS08210 or E2348C_RS12650. MetaNetX MNXR94720.
- Octanoate (n-C8:0) [extracellular space] <=> Octanoate (n-C8:0) [periplasm]. Octanoate transport via diffusion (extracellular to periplasm), encoded by E2348C_RS01240 or E2348C_RS04900 or E2348C_RS08210 or E2348C_RS12650. Rhea 29761, 29762; MetaNetX MNXR99126.
- Oxidized glutathione [extracellular space] <=> Oxidized glutathione [periplasm]. Glutathione (ox) transport via diffusion (extracellular to periplasm), encoded by E2348C_RS01240 or E2348C_RS04900 or E2348C_RS08210 or E2348C_RS12650. MetaNetX MNXR100443.
- D-Cysteine [extracellular space] <=> D-Cysteine [periplasm]. D-cysteine transport via diffusion (extracellular to periplasm), encoded by E2348C_RS01240 or E2348C_RS04900 or E2348C_RS08210 or E2348C_RS12650. MetaNetX MNXR96997.
- UDP-N-acetyl-D-galactosamine [extracellular space] <=> UDP-N-acetyl-D-galactosamine [periplasm]. UDP-N-acetyl-D-galactosamine transport via diffusion (extracellular to periplasm), encoded by E2348C_RS01240 or E2348C_RS04900 or E2348C_RS08210 or E2348C_RS12650. MetaNetX MNXR105046.
- UDPgalactose [extracellular space] <=> UDPgalactose [periplasm]. UDPgalactose transport via diffusion (extracellular to periplasm), encoded by E2348C_RS01240 or E2348C_RS04900 or E2348C_RS08210 or E2348C_RS12650. MetaNetX MNXR105061.
- 2',3'-Cyclic GMP [extracellular space] <=> 2',3'-Cyclic GMP [periplasm]. 23cGMP transport via diffusion (extracellular to periplasm), encoded by E2348C_RS01240 or E2348C_RS04900 or E2348C_RS08210 or E2348C_RS12650. MetaNetX MNXR94721.
- 2',3'-Cyclic UMP [extracellular space] <=> 2',3'-Cyclic UMP [periplasm]. 23cUMP transport via diffusion (extracellular to periplasm), encoded by E2348C_RS01240 or E2348C_RS04900 or E2348C_RS08210 or E2348C_RS12650. MetaNetX MNXR94726.
- L-Carnitine [extracellular space] <=> L-Carnitine [periplasm]. L-carnitine transport via diffusion (extracellular to periplasm), encoded by E2348C_RS01240 or E2348C_RS04900 or E2348C_RS08210 or E2348C_RS12650. Rhea 34962, 34960; MetaNetX MNXR96906.
- 2,3-diaminopropionate [extracellular space] <=> 2,3-diaminopropionate [periplasm]. 2,3-diaminopropionate transport via diffusion, encoded by E2348C_RS01240 or E2348C_RS04900 or E2348C_RS08210 or E2348C_RS12650. MetaNetX MNXR94728.
- Cytosine [extracellular space] <=> Cytosine [periplasm]. Cytosine transport via diffusion (extracellular to periplasm), encoded by E2348C_RS01240 or E2348C_RS04900 or E2348C_RS08210 or E2348C_RS12650. MetaNetX MNXR96928.
- UDP-D-glucuronate [extracellular space] <=> UDP-D-glucuronate [periplasm]. UDP-D-glucuronate transport via diffusion (extracellular to periplasm), encoded by E2348C_RS01240 or E2348C_RS04900 or E2348C_RS08210 or E2348C_RS12650. MetaNetX MNXR105066.
- Methanol [extracellular space] <=> Methanol [periplasm]. Methanol transport via diffusion (extracellular to periplasm), encoded by E2348C_RS08210 or E2348C_RS04900 or E2348C_RS12650 or E2348C_RS01240. Rhea 34873, 34872; MetaNetX MNXR101464.
- Reduced glutathione [extracellular space] <=> Reduced glutathione [periplasm]. Glutathione transport via diffusion (extracellular to periplasm), encoded by E2348C_RS01240 or E2348C_RS04900 or E2348C_RS08210 or E2348C_RS12650. MetaNetX MNXR100449.
- UDPglucose [extracellular space] <=> UDPglucose [periplasm]. UDPglucose transport via diffusion (extracellular to periplasm), encoded by E2348C_RS01240 or E2348C_RS04900 or E2348C_RS08210 or E2348C_RS12650. MetaNetX MNXR143086.
- L-Cysteine [extracellular space] <=> L-Cysteine [periplasm]. L-cysteine transport via diffusion (extracellular to periplasm), encoded by E2348C_RS01240 or E2348C_RS04900 or E2348C_RS08210 or E2348C_RS12650. Rhea 29655, 29656; MetaNetX MNXR97029.
- GMP [extracellular space] <=> GMP [periplasm]. GMP transport via diffusion (extracellular to periplasm), encoded by E2348C_RS08210 or E2348C_RS12650 or E2348C_RS01240 or E2348C_RS04900. MetaNetX MNXR100386.
- Phosphotyrosine [extracellular space] <=> Phosphotyrosine [periplasm]. Phopho-L-tyrosine transport via diffusion (extracellular to periplasm), encoded by E2348C_RS12650 or E2348C_RS01240 or E2348C_RS04900 or E2348C_RS08210. MetaNetX MNXR104999.
- L-Tyrosine [extracellular space] <=> L-Tyrosine [periplasm]. L-tyrosine transport via diffusion (extracellular to periplasm), encoded by E2348C_RS01240 or E2348C_RS04900 or E2348C_RS08210 or E2348C_RS12650. MetaNetX MNXR105002.
- Meso-2,6-Diaminoheptanedioate [extracellular space] <=> Meso-2,6-Diaminoheptanedioate [periplasm]. Meso-2,6-Diaminoheptanedioate transport via diffusion (extracellular to periplasm), encoded by E2348C_RS01240 or E2348C_RS04900 or E2348C_RS08210 or E2348C_RS12650. MetaNetX MNXR94741.
- UDP-N-acetyl-D-glucosamine [extracellular space] <=> UDP-N-acetyl-D-glucosamine [periplasm]. UDP-N-acetyl-D-glucosamine transport via diffusion (extracellular to periplasm), encoded by E2348C_RS01240 or E2348C_RS04900 or E2348C_RS08210 or E2348C_RS12650. MetaNetX MNXR105021.
- GTP [extracellular space] <=> GTP [periplasm]. GTP transport via diffusion (extracellular to periplasm), encoded by E2348C_RS01240 or E2348C_RS04900 or E2348C_RS08210 or E2348C_RS12650. MetaNetX MNXR100462.
- Cytidine [extracellular space] <=> Cytidine [periplasm]. Cytidine transport via diffusion (extracellular to periplasm), encoded by E2348C_RS01240 or E2348C_RS04900 or E2348C_RS08210 or E2348C_RS12650. MetaNetX MNXR97043.
- Copper [extracellular space] <=> Copper [periplasm]. Copper (Cu+2) transport via diffusion (extracellular to periplasm), encoded by E2348C_RS12650 or E2348C_RS01240 or E2348C_RS04900 or E2348C_RS08210. Rhea 28705, 28706; MetaNetX MNXR96951.
- Superoxide anion [extracellular space] <=> Superoxide anion [periplasm]. Superoxide anion transport via diffusion (extracellular to periplasm), encoded by E2348C_RS08210 or E2348C_RS12650 or E2348C_RS01240 or E2348C_RS04900. MetaNetX MNXR102089.
- UMP [extracellular space] <=> UMP [periplasm]. UMP transport via diffusion (extracellular to periplasm), encoded by E2348C_RS04900 or E2348C_RS08210 or E2348C_RS12650 or E2348C_RS01240. Rhea 27927, 27929; MetaNetX MNXR105127.
- D-Lactate [extracellular space] <=> D-Lactate [periplasm]. D-lactate transport via diffusion (extracellular to periplasm), encoded by E2348C_RS01240 or E2348C_RS04900 or E2348C_RS08210 or E2348C_RS12650. MetaNetX MNXR97840.
- Hydrogen peroxide [extracellular space] <=> Hydrogen peroxide [periplasm]. Hydrogen peroxide transport via diffusion (external), encoded by E2348C_RS01240 or E2348C_RS04900 or E2348C_RS08210 or E2348C_RS12650. MetaNetX MNXR98640.
- 3,4-Dihydroxyphenylacetaldehyde [extracellular space] <=> 3,4-Dihydroxyphenylacetaldehyde [periplasm]. Dihydroxyphenylacetaldehyde transport via diffusion (extracellular to periplasm), encoded by E2348C_RS01240 or E2348C_RS04900 or E2348C_RS08210 or E2348C_RS12650. MetaNetX MNXR94848.
- Ornithine [extracellular space] <=> Ornithine [periplasm]. Ornithine transport via diffusion (extracellular to periplasm), encoded by E2348C_RS01240 or E2348C_RS04900 or E2348C_RS08210 or E2348C_RS12650. MetaNetX MNXR102223.
- L-Valine [extracellular space] <=> L-Valine [periplasm]. L-valine transport via diffusion (extracellular to periplasm), encoded by E2348C_RS01240 or E2348C_RS04900 or E2348C_RS08210 or E2348C_RS12650. Rhea 29706, 29703; MetaNetX MNXR105190.
- 3 AMP [extracellular space] <=> 3 AMP [periplasm]. 3AMP transport via diffusion (extracellular to periplasm), encoded by E2348C_RS01240 or E2348C_RS04900 or E2348C_RS08210 or E2348C_RS12650. MetaNetX MNXR94857.
- Formate [extracellular space] <=> Formate [periplasm]. Formate transport via diffusion (extracellular to periplasm), encoded by E2348C_RS01240 or E2348C_RS04900 or E2348C_RS08210 or E2348C_RS12650. Rhea 29681, 29680; MetaNetX MNXR99620.
- 3 CMP [extracellular space] <=> 3 CMP [periplasm]. 3CMP transport via diffusion (extracellular to periplasm), encoded by E2348C_RS01240 or E2348C_RS04900 or E2348C_RS08210 or E2348C_RS12650. MetaNetX MNXR94861.
- Guanosine 3 phosphate [extracellular space] <=> Guanosine 3 phosphate [periplasm]. 3GMP transport via diffusion (extracellular to periplasm), encoded by E2348C_RS04900 or E2348C_RS08210 or E2348C_RS12650 or E2348C_RS01240. MetaNetX MNXR94868.
- Hydrogen sulfide [extracellular space] <=> Hydrogen sulfide [periplasm]. H2s transport via diffusion (extracellular to periplasm), encoded by E2348C_RS01240 or E2348C_RS04900 or E2348C_RS08210 or E2348C_RS12650. MetaNetX MNXR100494.
- Hydrogen [extracellular space] <=> Hydrogen [periplasm]. Hydrogen transport via diffusion (extracellular to periplasm), encoded by E2348C_RS01240 or E2348C_RS04900 or E2348C_RS08210 or E2348C_RS12650. MetaNetX MNXR100495.
- Orotate [extracellular space] <=> Orotate [periplasm]. Orotate transport via diffusion (extracellular to periplasm), encoded by E2348C_RS12650 or E2348C_RS08210 or E2348C_RS04900 or E2348C_RS01240. MetaNetX MNXR102230.
- L-Rhamnose [extracellular space] <=> L-Rhamnose [periplasm]. L-rhamnose transport via diffusion (extracellular to periplasm), encoded by E2348C_RS12650 or E2348C_RS01240 or E2348C_RS04900 or E2348C_RS08210. Rhea 34995, 34998; MetaNetX MNXR104042.
- Uracil [extracellular space] <=> Uracil [periplasm]. Uracil transport via diffusion (extracellular to periplasm), encoded by E2348C_RS01240 or E2348C_RS04900 or E2348C_RS08210 or E2348C_RS12650. Rhea 27320, 28622; MetaNetX MNXR105147.
- Urea [extracellular space] <=> Urea [periplasm]. Urea transport via diffusion (extracellular to periplasm), encoded by E2348C_RS01240 or E2348C_RS04900 or E2348C_RS08210 or E2348C_RS12650. Rhea 32802, 32799; MetaNetX MNXR105156.
- D-Alanine [extracellular space] <=> D-Alanine [periplasm]. D-Alanine transport via diffusion (extracellular to periplasm), encoded by E2348C_RS01240 or E2348C_RS04900 or E2348C_RS08210 or E2348C_RS12650. MetaNetX MNXR95702.
- DAMP [extracellular space] <=> DAMP [periplasm]. DAMP transport via diffusion (extracellular to periplasm), encoded by E2348C_RS01240 or E2348C_RS04900 or E2348C_RS08210 or E2348C_RS12650. MetaNetX MNXR97136.
- Phenylacetaldehyde [extracellular space] <=> Phenylacetaldehyde [periplasm]. Phenethylacetaldehyde transport via diffusion (extracellular to periplasm), encoded by E2348C_RS01240 or E2348C_RS04900 or E2348C_RS08210 or E2348C_RS12650. MetaNetX MNXR102312.
- 3-hydroxycinnamic acid [extracellular space] <=> 3-hydroxycinnamic acid [periplasm]. 3-hydroxycinnamic acid transport via diffusion (extracellular to periplasm), encoded by E2348C_RS01240 or E2348C_RS04900 or E2348C_RS08210 or E2348C_RS12650. MetaNetX MNXR100571.
- 1,5-Diaminopentane [extracellular space] <=> 1,5-Diaminopentane [periplasm]. 1,5-Diaminopentane transport via diffusion (extracellular to periplasm), encoded by E2348C_RS01240 or E2348C_RS04900 or E2348C_RS08210 or E2348C_RS12650. MetaNetX MNXR97147.
- D-Methionine [extracellular space] <=> D-Methionine [periplasm]. D-methionine transport via diffusion (extracellular to periplasm), encoded by E2348C_RS01240 or E2348C_RS04900 or E2348C_RS08210 or E2348C_RS12650. Rhea 34913, 34912; MetaNetX MNXR101473.
- Fructoselysine [extracellular space] <=> Fructoselysine [periplasm]. Fructoselysine transporter via diffusion (extracellular), encoded by E2348C_RS01240 or E2348C_RS04900 or E2348C_RS08210 or E2348C_RS12650. Rhea 28457, 28455; MetaNetX MNXR99657.
- D-Fructuronate [extracellular space] <=> D-Fructuronate [periplasm]. D-fructuronate transport via diffusion (extracellular), encoded by E2348C_RS01240 or E2348C_RS04900 or E2348C_RS08210 or E2348C_RS12650. MetaNetX MNXR99659.
- Arbutin [extracellular space] => Arbutin [periplasm]. Arbutin transport via diffusion (extracellular to periplasm), encoded by E2348C_RS12650 or E2348C_RS08210 or E2348C_RS01240 or E2348C_RS04900. Rhea 35024, 35025; MetaNetX MNXR95933.
- D-Fructose [extracellular space] <=> D-Fructose [periplasm]. D-fructose transport via diffusion (extracellular to periplasm), encoded by E2348C_RS01240 or E2348C_RS04900 or E2348C_RS08210 or E2348C_RS12650. MetaNetX MNXR99663.
- L-Methionine Sulfoxide [extracellular space] <=> L-Methionine Sulfoxide [periplasm]. L-methionine S-oxide diffusion (extracellular), encoded by E2348C_RS01240 or E2348C_RS04900 or E2348C_RS08210 or E2348C_RS12650. MetaNetX MNXR101483.
- L-Arabinose [extracellular space] <=> L-Arabinose [periplasm]. L-arabinose transport via diffusion (extracellular to periplasm), encoded by E2348C_RS01240 or E2348C_RS04900 or E2348C_RS08210 or E2348C_RS12650. MetaNetX MNXR95913.
- L-Fucose [extracellular space] <=> L-Fucose [periplasm]. L-fucose transport via diffusion (extracellular to periplasm), encoded by E2348C_RS01240 or E2348C_RS04900 or E2348C_RS08210 or E2348C_RS12650. MetaNetX MNXR99704.
- L-methionine-R-sulfoxide [extracellular space] <=> L-methionine-R-sulfoxide [periplasm]. L-methionine R-oxide diffusion (extracellular), encoded by E2348C_RS01240 or E2348C_RS04900 or E2348C_RS08210 or E2348C_RS12650. MetaNetX MNXR138593.
- L-Methionine [extracellular space] <=> L-Methionine [periplasm]. L-methionine transport via diffusion (extracellular to periplasm), encoded by E2348C_RS01240 or E2348C_RS04900 or E2348C_RS08210 or E2348C_RS12650. MetaNetX MNXR101493.
- Fumarate [extracellular space] <=> Fumarate [periplasm]. Fumarate transport via diffusion (extracellular to periplasm), encoded by E2348C_RS01240 or E2348C_RS04900 or E2348C_RS08210 or E2348C_RS12650. MetaNetX MNXR99715.
- Fusidic acid [extracellular space] <=> Fusidic acid [periplasm]. Fusidic acid transport via diffusion (extracellular to periplasm), encoded by E2348C_RS08210 or E2348C_RS12650 or E2348C_RS04900 or E2348C_RS01240. Rhea 35106, 35105; MetaNetX MNXR99717.
- Magnesium [extracellular space] <=> Magnesium [periplasm]. Magnesium (Mg+2) transport via diffusion (extracellular to periplasm), encoded by E2348C_RS01240 or E2348C_RS04900 or E2348C_RS08210 or E2348C_RS12650. Rhea 29827, 29828; MetaNetX MNXR101507.
- L-Arginine [extracellular space] <=> L-Arginine [periplasm]. L-arginine transport via diffusion (extracellular to periplasm), encoded by E2348C_RS01240 or E2348C_RS04900 or E2348C_RS08210 or E2348C_RS12650. Rhea 32145, 32143; MetaNetX MNXR95951.
- D-Glucose 1-phosphate [extracellular space] <=> D-Glucose 1-phosphate [periplasm]. D-glucose 1-phosphate transport via diffusion, encoded by E2348C_RS01240 or E2348C_RS04900 or E2348C_RS08210 or E2348C_RS12650. MetaNetX MNXR99849.
- Minocycline [extracellular space] <=> Minocycline [periplasm]. Minocycline transport via diffusion (extracellular to periplasm), encoded by E2348C_RS08210 or E2348C_RS12650 or E2348C_RS04900 or E2348C_RS01240. Rhea 35168, 35167; MetaNetX MNXR101582.
- L-Ascorbate [extracellular space] <=> L-Ascorbate [periplasm]. L-ascorbate transport via diffusion (extracellular to periplasm), encoded by E2348C_RS01240 or E2348C_RS04900 or E2348C_RS08210 or E2348C_RS12650. MetaNetX MNXR138070.
- D-Sorbitol [extracellular space] <=> D-Sorbitol [periplasm]. D-sorbitol transport via diffusion (extracellular to periplasm), encoded by E2348C_RS01240 or E2348C_RS04900 or E2348C_RS08210 or E2348C_RS12650. MetaNetX MNXR104288.
- L-Asparagine [extracellular space] <=> L-Asparagine [periplasm]. L-asparagine transport via diffusion (extracellular to periplasm), encoded by E2348C_RS01240 or E2348C_RS04900 or E2348C_RS08210 or E2348C_RS12650. MetaNetX MNXR96069.
- Arsenite [extracellular space] <=> Arsenite [periplasm]. Arsenite transport via diffusion (extracellular to periplasm), encoded by E2348C_RS01240 or E2348C_RS04900 or E2348C_RS08210 or E2348C_RS12650. MetaNetX MNXR96073.
- Sn-Glycero-3-phosphocholine [extracellular space] <=> Sn-Glycero-3-phosphocholine [periplasm]. Glycero-3-phosphocholine transport via diffusion (extracellular to periplasm), encoded by E2348C_RS01240 or E2348C_RS04900 or E2348C_RS08210 or E2348C_RS12650. Rhea 32912, 32911; MetaNetX MNXR99874.
- Selenate [extracellular space] <=> Selenate [periplasm]. Selenate transport via diffusion (extracellular to periplasm), encoded by E2348C_RS08210 or E2348C_RS04900 or E2348C_RS12650 or E2348C_RS01240. Rhea 34889, 34887; MetaNetX MNXR104327.
- Sn-Glycero-3-phosphoethanolamine [extracellular space] <=> Sn-Glycero-3-phosphoethanolamine [periplasm]. Glycero-3-phosphoethanolamine transport via diffusion (extracellular to periplasm), encoded by E2348C_RS04900 or E2348C_RS08210 or E2348C_RS12650 or E2348C_RS01240. MetaNetX MNXR99884.